enabled by CPX-1270 Scer
GO-CAM causal activity model. Organism: Saccharomyces cerevisiae S288C.

Activities:
1. activity of CPX-1270 [mutant phenotype: PMID 41350939]
   part of: protein O-linked glycosylation via mannose (part of ubiquitin-dependent glycoprotein ERAD pathway; occurs in lumenal side of endoplasmic reticulum membrane) [PMID 41350939]

Gene products: CPX-1270